MNXR169940: reaction in the MetaNetX namespace

Reaction: a short-chain fatty acyl-CoA (MNXM1089036) + diphosphate (MNXM11) + AMP (MNXM728294) = ATP (MNXM3) + CoA (MNXM727276) + a short-chain fatty acid (MNXM81996)
Not balanced or not checked.

The same reaction in each source database:
- Rhea 52860: a short-chain fatty acid + ATP + CoA = a short-chain fatty acyl-CoA + AMP + diphosphate
